MNXR189684: ITP Diphosphohydrolase

Reaction: ITP (MNXM1103428) + H2O (WATER) = IDP (MNXM1104559) + H(+) (MNXM1) + phosphate (MNXM9)
Mass and charge balanced.
Compounds:
- ITP (MNXM1103428; chebi:61402), C10H11N4O14P3, charge -4, SMILES O=C1NC=NC2=C1N=CN2[C@@H]1O[C@H](COP(=O)([O-])OP(=O)([O-])OP(=O)([O-])[O-])[C@@H](O)[C@H]1O
- H2O (WATER; mnx:WATER), H2O, charge 0, SMILES [H]O[H]
- IDP (MNXM1104559; chebi:58280), C10H11N4O11P2, charge -3, SMILES O=C1NC=NC2=C1N=CN2[C@@H]1O[C@H](COP(=O)([O-])OP(=O)([O-])[O-])[C@@H](O)[C@H]1O
- H(+) (MNXM1; mnx:PROTON), H, charge 1, SMILES [H+]
- phosphate (MNXM9; chebi:43474), HO4P, charge -2, SMILES [H]OP(=O)([O-])[O-]
EC numbers: 3.6.1; 3.6.1.-; 3.6.1.15 (nucleoside-triphosphate phosphatase); 3.6.1.3 (Deleted entry); 3.6.1.5 (apyrase); 3.6.1.73 (inosine/xanthosine triphosphatase)

The same reaction in each source database:
- BiGG ITPH2 (ITP Diphosphohydrolase): H+ + Phosphate + IDP C10H11N4O11P2 = H2O H2O + ITP C10H11N4O14P3
- BiGG NTP10 (Nucleoside-triphosphatase (ITP)): H+ + IDP C10H11N4O11P2 + Phosphate = H2O H2O + ITP C10H11N4O14P3
- KEGG R00719 (ITP phosphohydrolase): ITP + H2O <=> IDP + Orthophosphate
- MetaCyc RXN0-5073: ITP + H2O => IDP + phosphate + H+
- Rhea 28330: ITP + H2O = IDP + phosphate + H(+)
- SABIO-RK 1090: H2O + ITP = Phosphate + IDP
- ModelSEED rxn00513 (ITP phosphohydrolase; ITP diphosphohydrolase; R00719; nucleoside-triphosphatase (ITP)): H2O + ITP = Phosphate + H+ + IDP
- VMH r0181: Water + ITP(3-) => h + hydrogenphosphate + IDP(3-)
